PCDH1 (protocadherin 1)
Signalling relations curated in SPIKE. Organism: Homo sapiens.

- Interacts with: ATF7IP (Y2H) [PMID 15231748]; SMAD3 (IP) [PMID 15231748, 16189514]